MNXR150757: acyl-[acyl-carrier protein],reduced-flavodoxin:oxygen oxidoreductase (pimeloyl-[acyl-carrier protein] forming)

Reaction: n-Alkanal + 2 Oxidized flavodoxin + Pimeloyl-[acyl-carrier protein] + 3 H2O = 2 Reduced flavodoxin + Long-chain acyl-[acyl-carrier protein] + 3 O2
Not balanced or not checked.
Compounds:
- n-Alkanal (MNXM726976; keggC:C15596)
- Oxidized flavodoxin (MNXM727219; keggC:C02869)
- Pimeloyl-[acyl-carrier protein] (MNXM727686; keggC:C19845), C7H11O3S*, charge 0, SMILES [*]SC(=O)CCCCCC(=O)O
- H2O (WATER; mnx:WATER), H2O, charge 0, SMILES [H]O[H]
- Reduced flavodoxin (MNXM727503; keggC:C02745)
- Long-chain acyl-[acyl-carrier protein] (MNXM730374; keggC:C20683), C3H4OS*2, charge 0, SMILES [*]CCC(=O)S[*]
- O2 (MNXM735438; chebi:15379), O2, charge 0, SMILES O=O
EC numbers: 1.14.14.46 (pimeloyl-[acyl-carrier protein] synthase)

The same reaction in each source database:
- KEGG R10123 (acyl-[acyl-carrier protein],reduced-flavodoxin:oxygen oxidoreductase (pimeloyl-[acyl-carrier protein] forming)): Long-chain acyl-[acyl-carrier protein] + 2 Reduced flavodoxin + 3 Oxygen <=> Pimeloyl-[acyl-carrier protein] + n-Alkanal + 2 Oxidized flavodoxin + 3 H2O
